General scheme illustrating the arachidonic acid pathway through which IL-1B regulates PGE2 production
Cyclooxygenase-2, Not Microsomal Prostaglandin E Synthase-1, Is the Mechanism for Interleukin-1β-induced Prostaglandin E2 Production and Inhibition of Insulin Secretion in Pancreatic Islets. Susan Parazzoli, et al. J Biol Chem. 2012 Sep 14;287(38):32246-32253. PMC3442555, F7

General scheme illustrating the arachidonic acid pathway through which IL-1β regulates PGE2 production. Arachidonic acid is cleaved from phospholipid by phospholipase A2 (PLA2), followed by synthesis of endoperoxides (PGG2, PGH2) via COX-1 and COX-2. Activation of COX-2 by IL-1β increases intracellular PGE2 levels. This scheme emphasizes that islets differ importantly from other cell lines and tumor tissues, because they contain little to no mPGES-1 in mice and rats, and although detectable in humans, this protein is not increased by IL-1β, whereas COX-2 is. Therefore, COX-2, and not mPGES-1, in islets is the mechanism whereby IL-1β increases PGE2 production, which in turn inhibits glucose-induced insulin secretion.

Possible Homo sapiens genes, matched automatically to the figure's text: PLA2G5, PLA2G10, PLA2G12B, PLA2G7, PLA2G4A, PLA2G3, PLA2G6, PLA2G4D, PLA2G4C, PLA2G12A, PLA2G2E, PLA2G2C, PLA2G2F, PLA2G1B, PTGES3, PLA2G2D, PLA2G2A
